Organism: Drosophila melanogaster
Source: FlyPhoneDB

Ligand -> receptor pairs (+ joins subunits):
- Ilp1 -> InR
- Ilp2 -> InR
- Ilp3 -> InR
- Ilp4 -> InR
- Ilp5 -> InR
- Ilp6 -> InR
- Ilp7 -> InR
- Ilp8 -> InR
- Ilp8 -> Lgr3

Ligand-side genes: Ilp1 (Insulin-like peptide 1); Ilp2 (Insulin-like peptide 2); Ilp3 (Insulin-like peptide 3); Ilp4 (Insulin-like peptide 4); Ilp5 (Insulin-like peptide 5); Ilp6 (Insulin-like peptide 6); Ilp7 (Insulin-like peptide 7); Ilp8
Receptor genes: InR (Insulin-like receptor); Lgr3

Signalling family: INSULIN signaling pathway